RHEA:82323: methylarsonous acid + AH2 + O2 = arsenite + methanol + A + H(+)

Left side:
- methylarsonous acid: CHEBI:17826; formula CH5AsO2, charge 0; SMILES C[As](O)O
- AH2 [hydrogen donor]: CHEBI:17499; formula H2R, charge 0; SMILES [H]*[H]
- O2 [dioxygen]: CHEBI:15379; formula O2, charge 0; SMILES O=O
Right side:
- arsenite [arsenite(1−)]: CHEBI:29242; formula AsH2O3, charge -1; SMILES [O-][As](O)O
- methanol: CHEBI:17790; formula CH4O, charge 0; SMILES CO
- A [hydrogen acceptor]: CHEBI:13193; formula R, charge 0; SMILES *
- H(+) [hydron]: CHEBI:15378; formula H, charge 1; SMILES [H+]
Reaction SMILES (left to right): C[As](O)O.[H]*[H].O=O>>[O-][As](O)O.CO.*.[H+]
Status: approved, chemically balanced.
Cross-references: MetaCyc RXN-22372

Enzymes curated in Swiss-Prot (3 proteins, 3 organisms):
- Bacillus sp. (strain MD1): arsI, Trivalent organoarsenical cleaving enzyme (A0A059WI14; physiological direction left-to-right; experimental; PMID:24821808, PMID:28936873)
- Thermomonospora curvata (strain ATCC 19995 / DSM 43183 / JCM 3096 / KCTC 9072 / NBRC 15933 / NCIMB 10081 / Henssen B9): arsI, Trivalent organoarsenical cleaving enzyme (D1A230; physiological direction left-to-right; experimental; PMID:27107642, PMID:35487149)
- Bacillus subtilis (strain 168): yqcK, Probable trivalent organoarsenical cleaving enzyme (P45945; physiological direction left-to-right; by similarity)

Literature: PMID:21272184, PMID:24821808
